(GlcNAc)1 (Man)1 (Ser/Thr)1
KEGG glycan G13087

[Properties]
Mass: 365.3 (Ser/Thr)
Composition: (GlcNAc)1 (Man)1 (Ser/Thr)1

[Pathways]
Mannose type O-glycan biosynthesis (map00515)
Metabolic pathways (map01100)

[Modules]
O-glycan biosynthesis, mannose type (core M3) (M00872)
